a short-chain (3S)-3-hydroxy-2-methylacyl-CoA (cpd44059) in ModelSEED biochemistry

formula C26H39N7O18P3RS, charge -4; SMILES *C[C@H](O)C(C)C(=O)SCCNC(=O)CCNC(=O)[C@H](O)C(C)(C)COP(=O)([O-])OP(=O)([O-])OC[C@H]1O[C@@H](n2cnc3c(N)ncnc32)[C@H](O)[C@@H]1OP(=O)([O-])[O-]

MetaCyc Short-Chain-3S-Hydroxy-2-Methyl-CoAs

Consumed in:
- NAD + a short-chain (3S)-3-hydroxy-2-methylacyl-CoA <=> NADH + H+ + a short-chain 2-methyl-3-oxoacyl-CoA (rxn59524)
- a short-chain (3S)-3-hydroxy-2-methylacyl-CoA <=> H2O + a short-chain (2E)-2-methyl-2-enoyl-CoA (rxn59684)